Relations of Homo sapiens PADI3 in HumanCyc, through Pathway Commons
These relations were computed from reaction records, so a cited paper may support only one of the underlying steps.

PADI3 catalyses a step that follows the step catalysed by ADPRH [PMID 11069618]; KDM3A [PMID 11069618, 16603237, 27337104]; KDM5C [PMID 11069618, 27337104]; KDM6B [PMID 11069618, 27337104]; PARK7 [PMID 11069618, 25416785].
PADI3 catalyses a step that precedes the step catalysed by CPS1 [PMID 6249820, 7248316, 11069618]; GLUL [PMID 8551033, 9359847, 11069618]; GMPR [PMID 11069618]; GMPR2 [PMID 11069618]; GNPDA1 [PMID 11069618]; GNPDA2 [PMID 11069618].